Organism: Homo sapiens
Location: Membrane; Multi-pass membrane protein
General function: Involved in potassium channel activity
Specific function: Probably important in the regulation of neuronal excitability. Associates with KCNQ2 or KCNQ5 to form a potassium channel with essentially identical properties to the channel underlying the native M-current, a slowly activating and deactivating potassium conductance which plays a critical role in determining the subthreshold electrical excitability of neurons as well as the responsiveness to synaptic inputs
Domains: Ion_trans (PF00520), KCNQ_channel (PF03520), KCNQC3-Ank-G_bd (PF11956)

## Associated metabolites
Potassium; 4'-Hydroxydiclofenac (PMID 18206251, 15598972)

## Gene Ontology
Component: cell part; voltage-gated potassium channel complex; potassium channel complex; cation channel complex; ion channel complex; membrane; macromolecular complex; protein complex
Function: ion channel activity; voltage-gated potassium channel activity; potassium channel activity; cation channel activity; transporter activity; ion transmembrane transporter activity; substrate-specific transmembrane transporter activity; transmembrane transporter activity
Process: transmembrane transport; monovalent inorganic cation transport; potassium ion transport; cation transport; ion transport; transport; establishment of localization

## References
PMID 17924679, PMID 10713961, PMID 9677360, PMID 9872318, PMID 10479678, PMID 11034315, PMID 10788442, PMID 10684873, PMID 10908292, PMID 10953053, PMID 10713399, PMID 14534157, PMID 9425900, PMID 11159685, PMID 10852552

Protein: Potassium voltage-gated channel subfamily KQT member 3 (gene KCNQ3, UniProt O43525, HMDBP10841, locus 8q24); also called KQT-like 3, Potassium channel subunit alpha KvLQT3, Voltage-gated potassium channel subunit Kv7.3